Organism: Burkholderia mallei (strain SAVP1)

Sub-pathway: AMP from IMP
Step 1 of 2: Adenylosuccinate synthetase, gene purA (BMASAVP1_A1823), UniProt A1V4I9, EC 6.3.4.4
  IMP + L-aspartate + GTP = N(6)-(1,2-dicarboxyethyl)-AMP + GDP + phosphate + 2 H(+) [RHEA:15753]
  Cofactors: Mg(2+)
  Location: Cytoplasm
  Function: Plays an important role in the de novo pathway of purine nucleotide biosynthesis. Catalyzes the first committed step in the biosynthesis of AMP from IMP.
  Evidence for the pathway: by sequence model

Pathway: AMP biosynthesis via de novo pathway (purine metabolism) in Burkholderia mallei (strain SAVP1).
